CMP-3-deoxy-D-manno-octulosonate biosynthesis in Acinetobacter baumannii (strain AYE)

Class: Nucleotide-sugar biosynthesis

Sub-pathway: CMP-3-deoxy-D-manno-octulosonate from 3-deoxy-D-manno-octulosonate and CTP
Step 1 of 1: 3-deoxy-manno-octulosonate cytidylyltransferase, gene kdsB (ABAYE2076), UniProt B0VD12, EC 2.7.7.38
  3-deoxy-alpha-D-manno-oct-2-ulosonate + CTP = CMP-3-deoxy-beta-D-manno-octulosonate + diphosphate [RHEA:23448]
  Location: Cytoplasm
  Function: Activates KDO (a required 8-carbon sugar) for incorporation into bacterial lipopolysaccharide in Gram-negative bacteria.
  Evidence for the pathway: by sequence model
